Ketoglutaric Acids
Cavia porcellus, Comparative Toxicogenomics Database, MeSH D007656

Effects on cell and tissue processes:
- [VX-agent affects metabolic process] which results in decreased abundance of Ketoglutaric Acids, in Plasma (PMID 32720192)
